Didanosine Action Pathway
Source: PathBank, through Pathway Commons. Organism: Homo sapiens.
These relations were computed from reaction records, so a cited paper may support only one of the underlying steps.

Relations between its molecules:
ATP is used to produce adenosine 5'-monophosphate, diphosphate(4-).
didanosine is used to produce Dideoxyadenosine Triphosphate.

Genes (0): 
Small molecules (5): ATP; Dideoxyadenosine Triphosphate; adenosine 5'-monophosphate; didanosine; diphosphate(4-)